Variant: ATG16L1 mutation
KEGG variant 55054v1, Homo sapiens
Type: Loss of function
Gene: ATG16L1  autophagy related 16 like 1

[Variations]
mutations; OmimVar: 610767

[Networks]
Autophagy (nt06532)

[Diseases]
Inflammatory bowel disease (IBD) (H01227)

[References]
Salem M et al. ATG16L1: A multifunctional susceptibility factor in Crohn disease. Autophagy 11:585-94 (2015) doi:10.1080/15548627.2015.1017187
Khandia R et al. A Comprehensive Review of Autophagy and Its Various Roles in Infectious, Non-Infectious, and Lifestyle Diseases: Current Knowledge and Prospects for  Disease Prevention, Novel Drug Design, and Therapy. Cells 8:cells8070674 (2019) doi:10.3390/cells8070674
